1,2-(9Z,12Z-octadecadienoyl)-sn-glycero-3-phosphoserine (cpd25189) in ModelSEED biochemistry

formula C42H73NO10P, charge -1, mass 783.0; SMILES CCCCC/C=C\C/C=C\CCCCCCCC(=O)OC[C@H](COP(=O)([O-])OC[C@H]([NH3+])C(=O)[O-])OC(=O)CCCCCCC/C=C\C/C=C\CCCCC; InChIKey ZTNFQEXYTMNFHG-SOFXVBFTSA-M

Synonyms: 1-18:2-2-18:2-phosphatidylserine; 18:2-18:2-PS; phosphatidyl-L-serine (1-18:2-2-18:2)

MetaCyc CPD-8340

Formed in:
- H2O [inside] + ATP [inside] + 1,2-(9Z,12Z-octadecadienoyl)-sn-glycero-3-phosphoserine [inside] => ADP [inside] + Phosphate [inside] + H+ [inside] + 1,2-(9Z,12Z-octadecadienoyl)-sn-glycero-3-phosphoserine [outside] (rxn18277, EC 3.6.3.1)